A KEGG ortholog group

## Pathways
* Cytokine-cytokine receptor interaction (map04060)
* Viral protein interaction with cytokine and cytokine receptor (map04061)
* JAK-STAT signaling pathway (map04630)
* Toxoplasmosis (map05145)
* Tuberculosis (map05152)
* Human cytomegalovirus infection (map05163)

## Diseases
* Crohn disease (H00286)
* Inflammatory bowel disease (IBD) (H01227)

## Functional classification
* KEGG Orthology (KO) > Brite Hierarchies > Protein families: signaling and cellular processes > Cytokine receptors
* KEGG Orthology (KO) > Brite Hierarchies > Protein families: signaling and cellular processes > CD molecules
* Cytokine receptors > Interleukin receptor families > IL10/28 receptor family
* CD molecules > Proteins

Name of this ortholog: interleukin 10 receptor alpha
KEGG ortholog K05134
Symbol: IL10RA, CD210A

## Genes in model organisms
* Homo sapiens (human): IL10RA
* Mus musculus (house mouse): Il10ra
* Rattus norvegicus (rat): Il10ra

## Cross-references
* GO: 0004920

## References
* Liu Y et al. Expression cloning and characterization of a human IL-10 receptor. J Immunol 152:1821-9 (1994) PMID:8120391
* Donnelly RP et al. The expanded family of class II cytokines that share the IL-10 receptor-2 (IL-10R2) chain. J Leukoc Biol 76:314-21 (2004) doi:10.1189/jlb.0204117
